Enzymes (part 5 of 31)
KEGG BRITE hierarchy ko01000

[1. Oxidoreductases]
    1.8.1.12 trypanothione-disulfide reductase
      K04283 TRYR; trypanothione-disulfide reductase [EC:1.8.1.12]
    1.8.1.13 bis-gamma-glutamylcystine reductase
      K03423 E1.8.1.13; bis-gamma-glutamylcystine reductase [EC:1.8.1.13]
    1.8.1.14 CoA-disulfide reductase
      K08255 cdr; CoA-disulfide reductase [EC:1.8.1.14]
    1.8.1.15 mycothione reductase
      K17883 mtr; mycothione reductase [EC:1.8.1.15]
    1.8.1.16 glutathione amide reductase
      K23076 garB; glutathione amide reductase [EC:1.8.1.16]
    1.8.1.17 dimethylsulfone reductase
    1.8.1.18 NAD(P)H sulfur oxidoreductase (CoA-dependent)
      K18367 CoADR; CoA-dependent NAD(P)H sulfur oxidoreductase [EC:1.8.1.18]
    1.8.1.19 sulfide dehydrogenase
      K20202 sudA; sulfide dehydrogenase subunit alpha [EC:1.8.1.19]
      K20203 sudB; sulfide dehydrogenase subunit beta [EC:1.8.1.19]
    1.8.1.20 4,4'-dithiodibutanoate disulfide reductase
      K22347 nox; 4,4'-dithiodibutanoate disulfide reductase [EC:1.8.1.20]
    1.8.1.21 dissimilatory dimethyldisulfide reductase
    1.8.1.22 dissimilatory sulfite reductase system
      K11180 dsrA; dissimilatory sulfite reductase alpha subunit [EC:1.8.1.22]
      K11181 dsrB; dissimilatory sulfite reductase beta subunit [EC:1.8.1.22]
  1.8.2 With a cytochrome as acceptor
    1.8.2.1 sulfite dehydrogenase (cytochrome)
      K00386 sorB; sulfite dehydrogenase (cytochrome) subunit B [EC:1.8.2.1]
      K05301 sorA; sulfite dehydrogenase (cytochrome) subunit A [EC:1.8.2.1]
    1.8.2.2 thiosulfate dehydrogenase
      K19713 tsdA; thiosulfate dehydrogenase [EC:1.8.2.2]
    1.8.2.3 sulfide-cytochrome-c reductase (flavocytochrome c)
      K17229 fccB; sulfide dehydrogenase [flavocytochrome c] flavoprotein chain [EC:1.8.2.3]
    1.8.2.4 dimethyl sulfide:cytochrome c2 reductase
      K16964 ddhA; dimethylsulfide dehydrogenase subunit alpha [EC:1.8.2.4]
    1.8.2.5 thiosulfate reductase (cytochrome)
    1.8.2.6 S-disulfanyl-L-cysteine oxidoreductase
      K22622 soxD; S-disulfanyl-L-cysteine oxidoreductase SoxD [EC:1.8.2.6]
    1.8.2.7 thiocyanate desulfurase
      K24299 tcdH; thiocyanate desulfurase [EC:1.8.2.7]
  1.8.3 With oxygen as acceptor
    1.8.3.1 sulfite oxidase
      K00387 SUOX; sulfite oxidase [EC:1.8.3.1]
    1.8.3.2 thiol oxidase
      K10758 QSOX; thiol oxidase [EC:1.8.3.2]
      K17783 ERV1, GFER, ALR; mitochondrial FAD-linked sulfhydryl oxidase [EC:1.8.3.2]
      K17891 ERV2; FAD-linked sulfhydryl oxidase [EC:1.8.3.2]
      K25965 E10R; Poxviridae probable FAD-linked sulfhydryl oxidase [EC:1.8.3.2]
      K26428 B119L; Asfivirus FAD-linked sulfhydryl oxidase [EC:1.8.3.2]
      K26444 P33; Baculoviridae FAD-linked sulfhydryl oxidase [EC:1.8.3.2]
    1.8.3.3 glutathione oxidase
    1.8.3.4 methanethiol oxidase
      K17285 SELENBP1; methanethiol oxidase [EC:1.8.3.4]
    1.8.3.5 prenylcysteine oxidase
      K05906 PCYOX1, FCLY; prenylcysteine oxidase / farnesylcysteine lyase [EC:1.8.3.5 1.8.3.6]
    1.8.3.6 farnesylcysteine lyase
      K05906 PCYOX1, FCLY; prenylcysteine oxidase / farnesylcysteine lyase [EC:1.8.3.5 1.8.3.6]
    1.8.3.7 formylglycine-generating enzyme
      K13444 SUMF1, FGE; formylglycine-generating enzyme [EC:1.8.3.7]
  1.8.4 With a disulfide as acceptor
    1.8.4.1 glutathione---homocystine transhydrogenase
    1.8.4.2 protein-disulfide reductase (glutathione)
      K05360 TXNDC12; protein-disulfide reductase (glutathione) [EC:1.8.4.2]
    1.8.4.3 glutathione---CoA-glutathione transhydrogenase
    1.8.4.4 glutathione---cystine transhydrogenase
    1.8.4.7 enzyme-thiol transhydrogenase (glutathione-disulfide)
    1.8.4.8 phosphoadenylyl-sulfate reductase (thioredoxin)
      K00390 cysH; phosphoadenosine phosphosulfate reductase [EC:1.8.4.8 1.8.4.10]
    1.8.4.9 adenylyl-sulfate reductase (glutathione)
      K05907 APR; adenylyl-sulfate reductase (glutathione) [EC:1.8.4.9]
    1.8.4.10 adenylyl-sulfate reductase (thioredoxin)
      K00390 cysH; phosphoadenosine phosphosulfate reductase [EC:1.8.4.8 1.8.4.10]
    1.8.4.11 peptide-methionine (S)-S-oxide reductase
      K07304 msrA; peptide-methionine (S)-S-oxide reductase [EC:1.8.4.11]
      K12267 msrAB; peptide methionine sulfoxide reductase msrA/msrB [EC:1.8.4.11 1.8.4.12]
    1.8.4.12 peptide-methionine (R)-S-oxide reductase
      K07305 msrB; peptide-methionine (R)-S-oxide reductase [EC:1.8.4.12]
      K12267 msrAB; peptide methionine sulfoxide reductase msrA/msrB [EC:1.8.4.11 1.8.4.12]
    1.8.4.13 L-methionine (S)-S-oxide reductase
    1.8.4.14 L-methionine (R)-S-oxide reductase
      K08968 msrC; L-methionine (R)-S-oxide reductase [EC:1.8.4.14]
    1.8.4.15 protein dithiol oxidoreductase (disulfide-forming)
      K03673 dsbA; protein dithiol oxidoreductase (disulfide-forming) [EC:1.8.4.15]
    1.8.4.16 thioredoxin:protein disulfide reductase
      K04084 dsbD, dipZ; thioredoxin:protein disulfide reductase [EC:1.8.4.16]
    1.8.4.17 sulfur-oxidizing heterodisulfide reductase-like enzyme system (type I)
      K28385 hdrA; sulfur-oxidizing heterodisulfide reductase-like enzyme system (type I) subunit A [EC:1.8.4.17]
      K28386 hdrB; sulfur-oxidizing heterodisulfide reductase-like enzyme system (type I) subunit B [EC:1.8.4.17]
      K28387 hdrC; sulfur-oxidizing heterodisulfide reductase-like enzyme system (type I) subunit C [EC:1.8.4.17]
  1.8.5 With a quinone or similar compound as acceptor
    1.8.5.1 glutathione dehydrogenase (ascorbate)
      K21888 DHAR; glutathione dehydrogenase/transferase [EC:1.8.5.1 2.5.1.18]
      K29001 GTO; glutathione dehydrogenase/transferase [EC:1.8.5.1 2.5.1.18]
    1.8.5.2 thiosulfate dehydrogenase (quinone)
      K05908 doxDA; thiosulfate dehydrogenase (quinone) [EC:1.8.5.2]
      K16936 doxA; thiosulfate dehydrogenase (quinone) small subunit [EC:1.8.5.2]
      K16937 doxD; thiosulfate dehydrogenase (quinone) large subunit [EC:1.8.5.2]
    1.8.5.3 respiratory dimethylsulfoxide reductase
      K07306 dmsA; anaerobic dimethyl sulfoxide reductase subunit A [EC:1.8.5.3]
    1.8.5.4 bacterial sulfide:quinone reductase
      K17218 sqr; sulfide:quinone oxidoreductase [EC:1.8.5.4]
    1.8.5.5 thiosulfate reductase (quinone)
      K08352 phsA, psrA; thiosulfate reductase / polysulfide reductase chain A [EC:1.8.5.5]
    1.8.5.6 sulfite dehydrogenase (quinone)
      K21307 soeA; sulfite dehydrogenase (quinone) subunit SoeA [EC:1.8.5.6]
    1.8.5.7 glutathionyl-hydroquinone reductase
      K07393 ECM4, yqjG; glutathionyl-hydroquinone reductase [EC:1.8.5.7]
    1.8.5.8 eukaryotic sulfide quinone oxidoreductase
      K22470 SQOR; eukaryotic sulfide quinone oxidoreductase [EC:1.8.5.8]
    1.8.5.9 protein dithiol:quinone oxidoreductase DsbB
      K03611 dsbB; protein dithiol:quinone oxidoreductase [EC:1.8.5.9]
    1.8.5.10 [DsrC]-trisulfide reductase
      K27187 dsrM; [DsrC]-trisulfide reductase subunit M [EC:1.8.5.10]
      K27188 dsrK; [DsrC]-trisulfide reductase subunit K [EC:1.8.5.10]
  1.8.7 With an iron-sulfur protein as acceptor
    1.8.7.1 assimilatory sulfite reductase (ferredoxin)
      K00392 sir; sulfite reductase (ferredoxin) [EC:1.8.7.1]
    1.8.7.2 ferredoxin:thioredoxin reductase
      K17892 FTRC; ferredoxin-thioredoxin reductase catalytic chain [EC:1.8.7.2]
    1.8.7.3 ferredoxin:CoB-CoM heterodisulfide reductase
      K03388 hdrA2; heterodisulfide reductase subunit A2 [EC:1.8.7.3 1.8.98.4 1.8.98.5 1.8.98.6]
      K03389 hdrB2; heterodisulfide reductase subunit B2 [EC:1.8.7.3 1.8.98.4 1.8.98.5 1.8.98.6]
      K03390 hdrC2; heterodisulfide reductase subunit C2 [EC:1.8.7.3 1.8.98.4 1.8.98.5 1.8.98.6]
      K22480 hdrA1; heterodisulfide reductase subunit A1 [EC:1.8.7.3]
      K22481 hdrB1; heterodisulfide reductase subunit B1 [EC:1.8.7.3]
      K22482 hdrC1; heterodisulfide reductase subunit C1 [EC:1.8.7.3]
  1.8.98 With other, known, physiological acceptors
    1.8.98.1 dihydromethanophenazine:CoB-CoM heterodisulfide reductase
      K08264 hdrD; heterodisulfide reductase subunit D [EC:1.8.98.1]
      K08265 hdrE; heterodisulfide reductase subunit E [EC:1.8.98.1]
    1.8.98.2 sulfiredoxin
      K12260 SRX1; sulfiredoxin [EC:1.8.98.2]
    1.8.98.3 sulfite reductase (coenzyme F420)
      K21816 fsr; sulfite reductase (coenzyme F420) [EC:1.8.98.3]
    1.8.98.4 coenzyme F420:CoB-CoM heterodisulfide,ferredoxin reductase
      K03388 hdrA2; heterodisulfide reductase subunit A2 [EC:1.8.7.3 1.8.98.4 1.8.98.5 1.8.98.6]
      K03389 hdrB2; heterodisulfide reductase subunit B2 [EC:1.8.7.3 1.8.98.4 1.8.98.5 1.8.98.6]
      K03390 hdrC2; heterodisulfide reductase subunit C2 [EC:1.8.7.3 1.8.98.4 1.8.98.5 1.8.98.6]
    1.8.98.5 H2:CoB-CoM heterodisulfide,ferredoxin reductase
      K03388 hdrA2; heterodisulfide reductase subunit A2 [EC:1.8.7.3 1.8.98.4 1.8.98.5 1.8.98.6]
      K03389 hdrB2; heterodisulfide reductase subunit B2 [EC:1.8.7.3 1.8.98.4 1.8.98.5 1.8.98.6]
      K03390 hdrC2; heterodisulfide reductase subunit C2 [EC:1.8.7.3 1.8.98.4 1.8.98.5 1.8.98.6]
      K14126 mvhA, vhuA, vhcA; F420-non-reducing hydrogenase large subunit [EC:1.12.99.- 1.8.98.5]
      K14127 mvhD, vhuD, vhcD; F420-non-reducing hydrogenase iron-sulfur subunit [EC:1.12.99.- 1.8.98.5 1.8.98.6]
      K14128 mvhG, vhuG, vhcG; F420-non-reducing hydrogenase small subunit [EC:1.12.99.- 1.8.98.5]
    1.8.98.6 formate:CoB-CoM heterodisulfide,ferredoxin reductase
      K00125 fdhB; formate dehydrogenase (coenzyme F420) beta subunit [EC:1.17.98.3 1.8.98.6]
      K03388 hdrA2; heterodisulfide reductase subunit A2 [EC:1.8.7.3 1.8.98.4 1.8.98.5 1.8.98.6]
      K03389 hdrB2; heterodisulfide reductase subunit B2 [EC:1.8.7.3 1.8.98.4 1.8.98.5 1.8.98.6]
      K03390 hdrC2; heterodisulfide reductase subunit C2 [EC:1.8.7.3 1.8.98.4 1.8.98.5 1.8.98.6]
      K14127 mvhD, vhuD, vhcD; F420-non-reducing hydrogenase iron-sulfur subunit [EC:1.12.99.- 1.8.98.5 1.8.98.6]
      K22516 fdhA; formate dehydrogenase (coenzyme F420) alpha subunit [EC:1.17.98.3 1.8.98.6]
    1.8.98.7 cysteine-type anaerobic sulfatase-maturating enzyme
      K28783 E1.8.98.7; cysteine-type anaerobic sulfatase-maturating enzyme [EC:1.8.98.7]
    1.8.98.8 thioredoxin-disulfide reductase (factor 420-dependent)
      K28388 E1.8.98.8; thioredoxin-disulfide reductase (factor 420-dependent) [EC:1.8.98.8]
  1.8.99 With unknown physiological acceptors
    1.8.99.2 adenylyl-sulfate reductase
      K00394 aprA; adenylylsulfate reductase, subunit A [EC:1.8.99.2]
      K00395 aprB; adenylylsulfate reductase, subunit B [EC:1.8.99.2]
1.9 Acting on a heme group of donors
  1.9.6 With a nitrogenous group as acceptor
    1.9.6.1 nitrate reductase (cytochrome)
      K02567 napA; nitrate reductase (cytochrome) [EC:1.9.6.1]
1.10 Acting on diphenols and related substances as donors
  1.10.1 With NAD+ or NADP+ as acceptor
    1.10.1.1 trans-acenaphthene-1,2-diol dehydrogenase
  1.10.3 With oxygen as acceptor
    1.10.3.1 catechol oxidase
      K00422 E1.10.3.1; polyphenol oxidase [EC:1.10.3.1]
    1.10.3.2 laccase
      K00421 lccA; laccase [EC:1.10.3.2]
      K05909 E1.10.3.2; laccase [EC:1.10.3.2]
    1.10.3.3 L-ascorbate oxidase
      K00423 E1.10.3.3; L-ascorbate oxidase [EC:1.10.3.3]
    1.10.3.4 o-aminophenol oxidase
      K20204 griF; grixazone synthase / o-aminophenol oxidase [EC:1.10.3.15 1.10.3.4]
      K20219 phsA; o-aminophenol oxidase [EC:1.10.3.4]
    1.10.3.5 3-hydroxyanthranilate oxidase
    1.10.3.6 rifamycin-B oxidase
    1.10.3.9 photosystem II
      K02703 psbA; photosystem II P680 reaction center D1 protein [EC:1.10.3.9]
      K02706 psbD; photosystem II P680 reaction center D2 protein [EC:1.10.3.9]
    1.10.3.11 ubiquinol oxidase (non-electrogenic)
      K17893 AOX1, AOX2; ubiquinol oxidase [EC:1.10.3.11]
    1.10.3.15 grixazone synthase
      K20204 griF; grixazone synthase / o-aminophenol oxidase [EC:1.10.3.15 1.10.3.4]
    1.10.3.16 dihydrophenazinedicarboxylate synthase
      K20262 phzG; dihydrophenazinedicarboxylate synthase [EC:1.10.3.16]
    1.10.3.17 superoxide oxidase
      K12262 cybB; superoxide oxidase [EC:1.10.3.17]
    1.10.3.18 torosachrysone 7,10'-coupling laccase
  1.10.5 With a quinone or related compound as acceptor
    1.10.5.1 ribosyldihydronicotinamide dehydrogenase (quinone)
      K08071 NQO2; ribosyldihydronicotinamide dehydrogenase (quinone) [EC:1.10.5.1]
1.11 Acting on a peroxide as acceptor
  1.11.1 Peroxidases
    1.11.1.1 NADH peroxidase
      K05910 npr; NADH peroxidase [EC:1.11.1.1]
    1.11.1.2 NADPH peroxidase
    1.11.1.3 fatty-acid peroxidase
    1.11.1.5 cytochrome-c peroxidase
      K00428 E1.11.1.5; cytochrome c peroxidase [EC:1.11.1.5]
    1.11.1.6 catalase
      K03781 katE, CAT, catB, srpA; catalase [EC:1.11.1.6]
      K07217 ydbD; manganese catalase [EC:1.11.1.6]
      K19885 rebD; dichlorochromopyrrolate synthase / catalase [EC:1.21.98.2 1.11.1.6]
    1.11.1.7 peroxidase
      K00430 E1.11.1.7; peroxidase [EC:1.11.1.7]
      K10788 EPX, EPO; eosinophil peroxidase [EC:1.11.1.7]
      K11188 PRDX6; peroxiredoxin 6 [EC:1.11.1.7 1.11.1.27 3.1.1.-]
      K12550 LPO; lactoperoxidase [EC:1.11.1.7]
      K19511 PXDN, VPO1; peroxidase [EC:1.11.1.7]
      K21201 CYP119; cytochrome P450 family 119 [EC:1.11.1.7]
    1.11.1.8 iodide peroxidase
      K00431 TPO; thyroid peroxidase [EC:1.11.1.8]
    1.11.1.9 glutathione peroxidase
      K00432 gpx, btuE, bsaA; glutathione peroxidase [EC:1.11.1.9]
    1.11.1.10 chloride peroxidase
      K00433 cpo; non-heme chloroperoxidase [EC:1.11.1.10]
      K17990 VCPO; vanadium chloroperoxidase [EC:1.11.1.10]
    1.11.1.11 L-ascorbate peroxidase
      K00434 E1.11.1.11; L-ascorbate peroxidase [EC:1.11.1.11]
    1.11.1.12 phospholipid-hydroperoxide glutathione peroxidase
      K05361 GPX4; phospholipid-hydroperoxide glutathione peroxidase [EC:1.11.1.12]
    1.11.1.13 manganese peroxidase
      K20205 mpn; manganese peroxidase [EC:1.11.1.13]
    1.11.1.14 lignin peroxidase
      K23515 LPO; lignin peroxidase [EC:1.11.1.14]
    1.11.1.16 versatile peroxidase
    1.11.1.17 glutathione amide-dependent peroxidase
      K23075 garA; glutathione amide-dependent peroxidase [EC:1.11.1.17]
    1.11.1.18 bromide peroxidase
      K20206 VBPO; bromide peroxidase [EC:1.11.1.18]
    1.11.1.19 dye decolorizing peroxidase
      K15733 E1.11.1.19; dye decolorizing peroxidase [EC:1.11.1.19]
    1.11.1.20 prostamide/prostaglandin F2alpha synthase
      K15717 PRXL2B, FAM213B; prostamide/prostaglandin F2alpha synthase [EC:1.11.1.20]
    1.11.1.21 catalase-peroxidase
      K03782 katG; catalase-peroxidase [EC:1.11.1.21]
    1.11.1.22 hydroperoxy fatty acid reductase
      K20207 gpx; hydroperoxy fatty acid reductase [EC:1.11.1.22]
    1.11.1.23 (S)-2-hydroxypropylphosphonic acid epoxidase
      K12903 fom4; (S)-2-hydroxypropylphosphonic acid epoxidase [EC:1.11.1.23]
      K22392 hppE; (S)-2-hydroxypropylphosphonic acid epoxidase [EC:1.11.1.23]
    1.11.1.24 thioredoxin-dependent peroxiredoxin
      K03386 PRDX2_4, ahpC; peroxiredoxin 2/4 [EC:1.11.1.24]
      K03564 BCP, PRXQ, DOT5; thioredoxin-dependent peroxiredoxin [EC:1.11.1.24]
      K11065 tpx; thioredoxin-dependent peroxiredoxin [EC:1.11.1.24]
      K11187 PRDX5; peroxiredoxin 5 [EC:1.11.1.24]
      K13279 PRDX1; peroxiredoxin 1 [EC:1.11.1.24]
      K14171 AHP1; alkyl hydroperoxide reductase 1 [EC:1.11.1.24]
      K20011 PRDX3; peroxiredoxin 3 [EC:1.11.1.24 1.11.1.25]
      K23856 GPX; peroxiredoxin [EC:1.11.1.24]
      K24157 prxII; thioredoxin-dependent peroxiredoxin [EC:1.11.1.24]
      K24158 prx; thioredoxin-dependent peroxiredoxin [EC:1.11.1.24]
    1.11.1.25 glutaredoxin-dependent peroxiredoxin
      K20011 PRDX3; peroxiredoxin 3 [EC:1.11.1.24 1.11.1.25]
      K24129 K24129; glutaredoxin-dependent peroxiredoxin [EC:1.11.1.25]
      K24130 K24130; glutaredoxin-dependent peroxiredoxin [EC:1.11.1.25]
      K24137 PRX1; glutaredoxin/glutathione-dependent peroxiredoxin [EC:1.11.1.25 1.11.1.27]
      K24138 prx3; glutaredoxin/glutathione-dependent peroxiredoxin [EC:1.11.1.25 1.11.1.27]
      K24140 PRXII; glutaredoxin-dependent peroxiredoxin [EC:1.11.1.25]
    1.11.1.26 NADH-dependent peroxiredoxin
      K24119 ahpC; NADH-dependent peroxiredoxin subunit C [EC:1.11.1.26]
    1.11.1.27 glutathione-dependent peroxiredoxin
      K11188 PRDX6; peroxiredoxin 6 [EC:1.11.1.7 1.11.1.27 3.1.1.-]
      K24136 pgdX; glutathione-dependent peroxiredoxin [EC:1.11.1.27]
      K24137 PRX1; glutaredoxin/glutathione-dependent peroxiredoxin [EC:1.11.1.25 1.11.1.27]
      K24138 prx3; glutaredoxin/glutathione-dependent peroxiredoxin [EC:1.11.1.25 1.11.1.27]
    1.11.1.28 lipoyl-dependent peroxiredoxin
      K04063 osmC, ohr; lipoyl-dependent peroxiredoxin [EC:1.11.1.28]
      K04756 ahpD; lipoyl-dependent peroxiredoxin subunit D [EC:1.11.1.28]
      K24126 ahpC; lipoyl-dependent peroxiredoxin subunit C [EC:1.11.1.28]
    1.11.1.29 mycoredoxin-dependent peroxiredoxin
      K24120 ahpE; mycoredoxin-dependent peroxiredoxin [EC:1.11.1.29]
  1.11.2 Peroxygenases
    1.11.2.1 unspecific peroxygenase
      K21820 APO1; unspecific peroxygenase [EC:1.11.2.1]
    1.11.2.2 myeloperoxidase
      K10789 MPO; myeloperoxidase [EC:1.11.2.2]
    1.11.2.3 plant seed peroxygenase
      K17991 PXG; peroxygenase [EC:1.11.2.3]
    1.11.2.4 fatty-acid peroxygenase
      K15629 CYP152A; fatty-acid peroxygenase [EC:1.11.2.4]
    1.11.2.5 3-methyl-L-tyrosine peroxygenase
      K20208 sfmD; 3-methyl-L-tyrosine peroxygenase [EC:1.11.2.5]
    1.11.2.6 L-tyrosine peroxygenase
      K24287 lmbB2; L-tyrosine peroxygenase [EC:1.11.2.6]
    1.11.2.7 torosachrysone 7,10'-coupling peroxygenase
      K28376 UPO1; torosachrysone 7,10'-coupling peroxygenase [EC:1.11.2.7]
    1.11.2.8 L-tryptophan 5-peroxygenase
      K28377 luz15; L-tryptophan 5-peroxygenase [EC:1.11.2.8]
1.12 Acting on hydrogen as donor
  1.12.1 With NAD+ or NADP+ as acceptor
    1.12.1.2 hydrogen dehydrogenase
      K00436 hoxH; NAD-reducing hydrogenase large subunit [EC:1.12.1.2]
      K18005 hoxF; [NiFe] hydrogenase diaphorase moiety large subunit [EC:1.12.1.2]
      K18006 hoxU; [NiFe] hydrogenase diaphorase moiety small subunit [EC:1.12.1.2]
      K18007 hoxY; NAD-reducing hydrogenase small subunit [EC:1.12.1.2]
    1.12.1.3 hydrogen dehydrogenase (NADP+)
      K17992 hndB; NADP-reducing hydrogenase subunit HndB [EC:1.12.1.3]
      K17993 hydA; sulfhydrogenase subunit alpha [EC:1.12.1.3 1.12.1.5]
      K17994 hydD; sulfhydrogenase subunit delta [EC:1.12.1.3 1.12.1.5]
      K18330 hndA; NADP-reducing hydrogenase subunit HndA [EC:1.12.1.3]
      K18331 hndC; NADP-reducing hydrogenase subunit HndC [EC:1.12.1.3]
      K18332 hndD; NADP-reducing hydrogenase subunit HndD [EC:1.12.1.3]
    1.12.1.4 hydrogenase (NAD+, ferredoxin)
      K17997 hydA; iron-hydrogenase subunit alpha [EC:1.12.1.4]
      K17998 hydB; iron-hydrogenase subunit beta [EC:1.12.1.4]
      K17999 hydC; iron-hydrogenase subunit gamma [EC:1.12.1.4]
    1.12.1.5 hydrogen dehydrogenase [NAD(P)+]
      K17993 hydA; sulfhydrogenase subunit alpha [EC:1.12.1.3 1.12.1.5]
      K17994 hydD; sulfhydrogenase subunit delta [EC:1.12.1.3 1.12.1.5]
  1.12.2 With a cytochrome as acceptor
    1.12.2.1 cytochrome-c3 hydrogenase
      K00437 hydB; [NiFe] hydrogenase large subunit [EC:1.12.2.1]
      K18008 hydA; [NiFe] hydrogenase small subunit [EC:1.12.2.1]
  1.12.5 With a quinone or similar compound as acceptor
    1.12.5.1 hydrogen:quinone oxidoreductase
      K05922 hydB; quinone-reactive Ni/Fe-hydrogenase large subunit [EC:1.12.5.1]
      K05927 hydA; quinone-reactive Ni/Fe-hydrogenase small subunit [EC:1.12.5.1]
  1.12.7 With an iron-sulfur protein as acceptor
    1.12.7.2 ferredoxin hydrogenase
      K00532 E1.12.7.2; ferredoxin hydrogenase [EC:1.12.7.2]
      K00533 E1.12.7.2L; ferredoxin hydrogenase large subunit [EC:1.12.7.2]
      K00534 E1.12.7.2S; ferredoxin hydrogenase small subunit [EC:1.12.7.2]
      K06441 E1.12.7.2G; ferredoxin hydrogenase gamma subunit [EC:1.12.7.2]
      K18016 mbhL; membrane-bound hydrogenase subunit alpha [EC:1.12.7.2]
      K18017 mbhK; membrane-bound hydrogenase subunit beta [EC:1.12.7.2]
      K18023 mbhJ; membrane-bound hydrogenase subunit mbhJ [EC:1.12.7.2]
  1.12.98 With other, known, physiological acceptors
    1.12.98.1 coenzyme F420 hydrogenase
      K00440 frhA; coenzyme F420 hydrogenase subunit alpha [EC:1.12.98.1]
      K00441 frhB; coenzyme F420 hydrogenase subunit beta [EC:1.12.98.1]
      K00443 frhG; coenzyme F420 hydrogenase subunit gamma [EC:1.12.98.1]
    1.12.98.2 5,10-methenyltetrahydromethanopterin hydrogenase
      K13942 hmd; 5,10-methenyltetrahydromethanopterin hydrogenase [EC:1.12.98.2]
    1.12.98.3 Methanosarcina-phenazine hydrogenase
      K14068 vhoA, vhtA; methanophenazine hydrogenase, large subunit [EC:1.12.98.3]
      K14069 vhoC, vhtC; methanophenazine hydrogenase, cytochrome b subunit [EC:1.12.98.3]
      K14070 vhoG, vhtG; methanophenazine hydrogenase [EC:1.12.98.3]
    1.12.98.4 sulfhydrogenase
      K17995 hydG; sulfhydrogenase subunit gamma (sulfur reductase) [EC:1.12.98.4]
      K17996 hydB; sulfhydrogenase subunit beta (sulfur reductase) [EC:1.12.98.4]
  1.12.99 With unknown physiological acceptors
    1.12.99.6 hydrogenase (acceptor)
      K06281 hyaB, hybC; hydrogenase large subunit [EC:1.12.99.6]
      K06282 hyaA, hybO; hydrogenase small subunit [EC:1.12.99.6]
      K23548 hupU; uptake hydrogenase small subunit [EC:1.12.99.6]
      K23549 hupV; uptake hydrogenase large subunit [EC:1.12.99.6]
1.13 Acting on single donors with incorporation of molecular oxygen (oxygenases)
  1.13.11 With incorporation of two atoms of oxygen
    1.13.11.1 catechol 1,2-dioxygenase
      K03381 catA; catechol 1,2-dioxygenase [EC:1.13.11.1]
    1.13.11.2 catechol 2,3-dioxygenase
      K00446 dmpB, xylE; catechol 2,3-dioxygenase [EC:1.13.11.2]
      K07104 catE; catechol 2,3-dioxygenase [EC:1.13.11.2]
    1.13.11.3 protocatechuate 3,4-dioxygenase
      K00448 pcaG; protocatechuate 3,4-dioxygenase, alpha subunit [EC:1.13.11.3]
      K00449 pcaH; protocatechuate 3,4-dioxygenase, beta subunit [EC:1.13.11.3]
    1.13.11.4 gentisate 1,2-dioxygenase
      K00450 E1.13.11.4; gentisate 1,2-dioxygenase [EC:1.13.11.4]
    1.13.11.5 homogentisate 1,2-dioxygenase
      K00451 HGD, hmgA; homogentisate 1,2-dioxygenase [EC:1.13.11.5]
    1.13.11.6 3-hydroxyanthranilate 3,4-dioxygenase
      K00452 HAAO; 3-hydroxyanthranilate 3,4-dioxygenase [EC:1.13.11.6]
    1.13.11.8 protocatechuate 4,5-dioxygenase
      K04100 ligA; protocatechuate 4,5-dioxygenase, alpha chain [EC:1.13.11.8]
      K04101 ligB; protocatechuate 4,5-dioxygenase, beta chain [EC:1.13.11.8]
    1.13.11.9 2,5-dihydroxypyridine 5,6-dioxygenase
      K18028 nicX; 2,5-dihydroxypyridine 5,6-dioxygenase [EC:1.13.11.9]
    1.13.11.10 7,8-dihydroxykynurenate 8,8a-dioxygenase
    1.13.11.11 tryptophan 2,3-dioxygenase
      K00453 TDO2, kynA; tryptophan 2,3-dioxygenase [EC:1.13.11.11]
    1.13.11.12 linoleate 13S-lipoxygenase
      K00454 LOX2S; lipoxygenase [EC:1.13.11.12]
    1.13.11.14 2,3-dihydroxybenzoate 3,4-dioxygenase
      K10621 cmtC, dhbA; 2,3-dihydroxy-p-cumate/2,3-dihydroxybenzoate 3,4-dioxygenase [EC:1.13.11.- 1.13.11.14]
    1.13.11.15 3,4-dihydroxyphenylacetate 2,3-dioxygenase
      K00455 hpaD, hpcB; 3,4-dihydroxyphenylacetate 2,3-dioxygenase [EC:1.13.11.15]
    1.13.11.16 3-carboxyethylcatechol 2,3-dioxygenase
      K05713 mhpB; 2,3-dihydroxyphenylpropionate 1,2-dioxygenase [EC:1.13.11.16]
    1.13.11.17 indole 2,3-dioxygenase
    1.13.11.18 persulfide dioxygenase
      K17725 ETHE1; sulfur dioxygenase [EC:1.13.11.18]
    1.13.11.19 cysteamine dioxygenase
      K10712 ADO; cysteamine dioxygenase [EC:1.13.11.19]
    1.13.11.20 cysteine dioxygenase
      K00456 CDO1; cysteine dioxygenase [EC:1.13.11.20]
    1.13.11.22 caffeate 3,4-dioxygenase
    1.13.11.23 2,3-dihydroxyindole 2,3-dioxygenase
    1.13.11.24 quercetin 2,3-dioxygenase
      K06911 PIR; quercetin 2,3-dioxygenase [EC:1.13.11.24]
      K07155 qodI; quercetin 2,3-dioxygenase [EC:1.13.11.24]
    1.13.11.25 3,4-dihydroxy-9,10-secoandrosta-1,3,5(10)-triene-9,17-dione 4,5-dioxygenase
      K16049 hsaC; 3,4-dihydroxy-9,10-secoandrosta-1,3,5(10)-triene-9,17-dione 4,5-dioxygenase [EC:1.13.11.25]
    1.13.11.26 peptide-tryptophan 2,3-dioxygenase
    1.13.11.27 4-hydroxyphenylpyruvate dioxygenase
      K00457 HPD, hppD; 4-hydroxyphenylpyruvate dioxygenase [EC:1.13.11.27]
    1.13.11.28 2,3-dihydroxybenzoate 2,3-dioxygenase
    1.13.11.29 stizolobate synthase
    1.13.11.30 stizolobinate synthase
    1.13.11.31 arachidonate 12-lipoxygenase
      K00458 ALOX12; arachidonate 12-lipoxygenase [EC:1.13.11.31]
    1.13.11.33 arachidonate 15-lipoxygenase
      K00460 ALOX15; arachidonate 15-lipoxygenase [EC:1.13.11.33]
      K08022 ALOX15B; arachidonate 15-lipoxygenase (second type) / 8-lipoxygenase (S-type) [EC:1.13.11.33 1.13.11.-]
      K19246 loxA; arachidonate 15-lipoxygenase [EC:1.13.11.33]
    1.13.11.34 arachidonate 5-lipoxygenase
      K00461 ALOX5; arachidonate 5-lipoxygenase [EC:1.13.11.34]
    1.13.11.35 pyrogallol 1,2-oxygenase
    1.13.11.36 chloridazon-catechol dioxygenase
    1.13.11.37 hydroxyquinol 1,2-dioxygenase
      K04098 chqB; hydroxyquinol 1,2-dioxygenase [EC:1.13.11.37]
    1.13.11.38 1-hydroxy-2-naphthoate 1,2-dioxygenase
      K11948 phdI; 1-hydroxy-2-naphthoate dioxygenase [EC:1.13.11.38]
    1.13.11.39 biphenyl-2,3-diol 1,2-dioxygenase
      K00462 bphC; biphenyl-2,3-diol 1,2-dioxygenase [EC:1.13.11.39]
    1.13.11.40 arachidonate 8-lipoxygenase
      K26082 AOS; arachidonate 8-lipoxygenase / allene oxide synthase [EC:1.13.11.40 4.2.1.-]
    1.13.11.41 2,4'-dihydroxyacetophenone dioxygenase
      K05913 dad; 2,4'-dihydroxyacetophenone dioxygenase [EC:1.13.11.41]
    1.13.11.43 lignostilbene alphabeta-dioxygenase
      K28786 lsdB; lignostilbene alphabeta-dioxygenase [EC:1.13.11.43]
    1.13.11.45 linoleate 11-lipoxygenase
      K21794 E1.13.11.45; linoleate 11-lipoxygenase [EC:1.13.11.45]
    1.13.11.46 4-hydroxymandelate synthase
      K16421 hmaS, nocF; 4-hydroxymandelate synthase [EC:1.13.11.46]
      K24788 HPDL; 4-hydroxymandelate synthase [EC:1.13.11.46]
    1.13.11.47 3-hydroxy-4-oxoquinoline 2,4-dioxygenase
      K20209 qdo; 3-hydroxy-4-oxoquinoline 2,4-dioxygenase [EC:1.13.11.47]
    1.13.11.48 3-hydroxy-2-methylquinolin-4-one 2,4-dioxygenase
      K21821 hod; 3-hydroxy-2-methylquinolin-4-one 2,4-dioxygenase [EC:1.13.11.48]
    1.13.11.49 chlorite O2-lyase
      K09162 cld; chlorite dismutase [EC:1.13.11.49]
    1.13.11.50 acetylacetone-cleaving enzyme
      K20148 dke1; acetylacetone-cleaving enzyme [EC:1.13.11.50]
    1.13.11.51 9-cis-epoxycarotenoid dioxygenase
      K09840 NCED; 9-cis-epoxycarotenoid dioxygenase [EC:1.13.11.51]
    1.13.11.52 indoleamine 2,3-dioxygenase
      K00463 IDO, INDO; indoleamine 2,3-dioxygenase [EC:1.13.11.52]
    1.13.11.53 acireductone dioxygenase (Ni2+-requiring)
      K08967 mtnD, mtnZ, ADI1; 1,2-dihydroxy-3-keto-5-methylthiopentene dioxygenase [EC:1.13.11.53 1.13.11.54]
    1.13.11.54 acireductone dioxygenase [iron(II)-requiring]
      K08967 mtnD, mtnZ, ADI1; 1,2-dihydroxy-3-keto-5-methylthiopentene dioxygenase [EC:1.13.11.53 1.13.11.54]
    1.13.11.55 sulfur oxygenase/reductase
      K16952 sor; sulfur oxygenase/reductase [EC:1.13.11.55]
    1.13.11.56 1,2-dihydroxynaphthalene dioxygenase
      K14583 nahC; 1,2-dihydroxynaphthalene dioxygenase [EC:1.13.11.56]
    1.13.11.57 gallate dioxygenase
      K04099 desB, galA; gallate dioxygenase [EC:1.13.11.57]
    1.13.11.58 linoleate 9S-lipoxygenase
      K15718 LOX1_5; linoleate 9S-lipoxygenase [EC:1.13.11.58]
    1.13.11.59 torulene dioxygenase
      K17842 carT, CAO-2; torulene dioxygenase [EC:1.13.11.59]
    1.13.11.60 linoleate 8R-lipoxygenase
      K17863 PPOA; linoleate 8R-lipoxygenase / 9,12-octadecadienoate 8-hydroperoxide 8R-isomerase [EC:1.13.11.60 5.4.4.5]
      K17864 LDS; linoleate 8R-lipoxygenase / 9,12-octadecadienoate 8-hydroperoxide 8S-isomerase [EC:1.13.11.60 5.4.4.6]
    1.13.11.61 linolenate 9R-lipoxygenase
      K18031 nspLOX; linolenate 9R-lipoxygenase [EC:1.13.11.61]
    1.13.11.62 linoleate 10R-lipoxygenase
      K17862 PPOC; linoleate 10R-lipoxygenase [EC:1.13.11.62]
    1.13.11.63 beta-carotene 15,15'-dioxygenase
      K00515 BCMO1, BCDO1; beta-carotene 15,15'-dioxygenase [EC:1.13.11.63]
      K21817 blh; beta-carotene 15,15'-dioxygenase [EC:1.13.11.63]
    1.13.11.64 5-nitrosalicylate dioxygenase
      K18250 naaB; 5-nitrosalicylate dioxygenase [EC:1.13.11.64]
    1.13.11.65 carotenoid isomerooxygenase
      K18048 ninaB; carotenoid isomerooxygenase [EC:1.13.11.65]
    1.13.11.66 hydroquinone 1,2-dioxygenase
      K15240 linE; hydroquinone 1,2-dioxygenase [EC:1.13.11.66]
    1.13.11.67 8'-apo-beta-carotenoid 14',13'-cleaving dioxygenase
    1.13.11.68 9-cis-beta-carotene 9',10'-cleaving dioxygenase
      K17912 CCD7; 9-cis-beta-carotene 9',10'-cleaving dioxygenase [EC:1.13.11.68]
    1.13.11.69 carlactone synthase
      K17913 CCD8; carlactone synthase / all-trans-10'-apo-beta-carotenal 13,14-cleaving dioxygenase [EC:1.13.11.69 1.13.11.70]
    1.13.11.70 all-trans-10'-apo-beta-carotenal 13,14-cleaving dioxygenase
      K17913 CCD8; carlactone synthase / all-trans-10'-apo-beta-carotenal 13,14-cleaving dioxygenase [EC:1.13.11.69 1.13.11.70]
    1.13.11.71 carotenoid-9',10'-cleaving dioxygenase
      K10252 BCDO2; beta,beta-carotene 9',10'-dioxygenase [EC:1.13.11.71]
    1.13.11.72 2-hydroxyethylphosphonate dioxygenase
      K12905 phpD; 2-hydroxyethylphosphonate dioxygenase [EC:1.13.11.72]
    1.13.11.73 methylphosphonate synthase
      K18049 mpnS; methylphosphonate synthase [EC:1.13.11.73]
    1.13.11.74 2-aminophenol 1,6-dioxygenase
      K15059 amnB; 2-aminophenol/2-amino-5-chlorophenol 1,6-dioxygenase subunit beta [EC:1.13.11.74 1.13.11.76]
    1.13.11.75 all-trans-8'-apo-beta-carotenal 15,15'-oxygenase
      K00464 diox1; all-trans-8'-apo-beta-carotenal 15,15'-oxygenase [EC:1.13.11.75]
    1.13.11.76 2-amino-5-chlorophenol 1,6-dioxygenase
      K15059 amnB; 2-aminophenol/2-amino-5-chlorophenol 1,6-dioxygenase subunit beta [EC:1.13.11.74 1.13.11.76]
    1.13.11.77 oleate 10S-lipoxygenase
    1.13.11.78 2-amino-1-hydroxyethylphosphonate dioxygenase (glycine-forming)
      K05915 phnZ1; (hydroxymethyl)phosphonate/2-amino-1-hydroxyethylphosphonate dioxygenase [EC:1.13.11.89 1.13.11.78]
      K21196 phnZ; 2-amino-1-hydroxyethylphosphonate dioxygenase (glycine-forming) [EC:1.13.11.78]
    1.13.11.79 aerobic 5,6-dimethylbenzimidazole synthase
      K04719 bluB; 5,6-dimethylbenzimidazole synthase [EC:1.13.11.79]
    1.13.11.80 (3,5-dihydroxyphenyl)acetyl-CoA 1,2-dioxygenase
      K16427 dpgC; (3,5-dihydroxyphenyl)acetyl-CoA 1,2-dioxygenase [EC:1.13.11.80]
    1.13.11.81 7,8-dihydroneopterin oxygenase
      K01633 folB; 7,8-dihydroneopterin aldolase/epimerase/oxygenase [EC:4.1.2.25 5.1.99.8 1.13.11.81]
    1.13.11.82 8'-apo-carotenoid 13,14-cleaving dioxygenase
      K21822 E1.13.11.82; 8'-apo-carotenoid 13,14-cleaving dioxygenase [EC:1.13.11.82]
    1.13.11.83 4-hydroxy-3-prenylphenylpyruvate oxygenase
      K12708 novR, cloR; 4-hydroxy-3-prenylphenylpyruvate oxygenase / 4-hydroxy-3-prenylbenzoate synthase [EC:1.13.11.83 1.13.12.23]
    1.13.11.84 crocetin dialdehyde synthase
      K22458 CCD2; crocetin dialdehyde synthase [EC:1.13.11.84]
    1.13.11.85 exo-cleaving rubber dioxygenase
      K22690 roxA; exo-cleaving rubber dioxygenase [EC:1.13.11.85]
    1.13.11.86 5-aminosalicylate 1,2-dioxygenase
      K23019 mabB; 5-aminosalicylate 1,2-dioxygenase [EC:1.13.11.86]
    1.13.11.87 endo-cleaving rubber dioxygenase
      K23117 lcp; endo-cleaving rubber dioxygenase [EC:1.13.11.87]
      K23118 roxB; endo-cleaving rubber dioxygenase [EC:1.13.11.87]
    1.13.11.88 isoeugenol monooxygenase
      K23363 iem, iso; isoeugenol monooxygenase [EC:1.13.11.88]
    1.13.11.89 (hydroxymethyl)phosphonate dioxygenase
      K05915 phnZ1; (hydroxymethyl)phosphonate/2-amino-1-hydroxyethylphosphonate dioxygenase [EC:1.13.11.89 1.13.11.78]
    1.13.11.90 [1-hydroxy-2-(trimethylamino)ethyl]phosphonate dioxygenase (glycine-betaine-forming)
      K24290 tmpB; [1-hydroxy-2-(trimethylamino)ethyl]phosphonate dioxygenase [EC:1.13.11.90]
    1.13.11.91 3-mercaptopropionate dioxygenase
      K24700 mdo; 3-mercaptopropionate dioxygenase [EC:1.13.11.91]
    1.13.11.92 fatty acid alpha-dioxygenase
      K10529 DOX; fatty acid alpha-dioxygenase [EC:1.13.11.92]
    1.13.11.93 2-oxoadipate dioxygenase/decarboxylase
      K25986 ydcJ; 2-oxoadipate dioxygenase/decarboxylase [EC:1.13.11.93]
      K28522 HGLS; 2-oxoadipate dioxygenase/decarboxylase [EC:1.13.11.93]
    1.13.11.94 4-vinylguaiacol dioxygenase
      K27873 ADO, cso; 4-vinylguaiacol dioxygenase [EC:1.13.11.94]
    1.13.11.95 2-oxoethane-1-sulfonamide synthase
      K28015 sbzM; 2-oxoethane-1-sulfonamide synthase [EC:1.13.11.95]
    1.13.11.96 questin hydroquinone dioxygenase
      K28760 gedK; questin hydroquinone dioxygenase [EC:1.13.11.96]
  1.13.12 With incorporation of one atom of oxygen (internal monooxygenases or internal mixed-function oxidases)
    1.13.12.1 arginine 2-monooxygenase
    1.13.12.2 lysine 2-monooxygenase
      K00468 davB; lysine 2-monooxygenase [EC:1.13.12.2]
    1.13.12.3 tryptophan 2-monooxygenase
      K00466 iaaM; tryptophan 2-monooxygenase [EC:1.13.12.3]
    1.13.12.4 lactate 2-monooxygenase
      K00467 E1.13.12.4; lactate 2-monooxygenase [EC:1.13.12.4]
    1.13.12.5 Renilla-type luciferase
      K18053 luci; renilla-luciferin 2-monooxygenase [EC:1.13.12.5]
    1.13.12.6 Cypridina-luciferin 2-monooxygenase
      K28787 E1.13.12.6; cypridina-luciferin 2-monooxygenase [EC:1.13.12.6]
    1.13.12.7 firefly luciferase
      K05914 E1.13.12.7; photinus-luciferin 4-monooxygenase (ATP-hydrolysing) [EC:1.13.12.7]
    1.13.12.8 Watasenia-luciferin 2-monooxygenase
    1.13.12.9 phenylalanine 2-monooxygenase
      K21795 pao; phenylalanine 2-monooxygenase [EC:1.13.12.9]
    1.13.12.13 Oplophorus-luciferin 2-monooxygenase
      K21823 E1.13.12.13; oplophorus-luciferin 2-monooxygenase catalytic subunit [EC:1.13.12.13]
    1.13.12.15 3,4-dihydroxyphenylalanine oxidative deaminase
    1.13.12.16 nitronate monooxygenase
      K00459 ncd2, npd; nitronate monooxygenase [EC:1.13.12.16]
    1.13.12.17 dichloroarcyriaflavin A synthase
      K19886 rebC; flavin-dependent monooxygenase RebC [EC:1.13.12.17]
      K19887 rebP; cytochrome P450 RebP [EC:1.13.12.17]
    1.13.12.18 dinoflagellate luciferase
      K22500 E1.13.12.18; dinoflagellate luciferase [EC:1.13.12.18]
    1.13.12.19 2-oxoglutarate dioxygenase (ethene-forming)
      K21815 efe; 2-oxoglutarate dioxygenase / 2-oxoglutarate/L-arginine monooxygenase/decarboxylase [EC:1.13.12.19 1.14.20.7]
    1.13.12.20 noranthrone monooxygenase
      K17643 HYPC; noranthrone monooxygenase [EC:1.13.12.20]
    1.13.12.21 tetracenomycin-F1 monooxygenase
      K15969 tcmH; tetracenomycin F1 monooxygenase [EC:1.13.12.21]
    1.13.12.22 deoxynogalonate monooxygenase
      K15941 snoaB, dnrG, aknX; deoxynogalonate / 12-deoxyaklanonic acid monooxygenase [EC:1.13.12.22 1.13.12.-]
    1.13.12.23 4-hydroxy-3-prenylbenzoate synthase
      K12708 novR, cloR; 4-hydroxy-3-prenylphenylpyruvate oxygenase / 4-hydroxy-3-prenylbenzoate synthase [EC:1.13.11.83 1.13.12.23]
    1.13.12.24 calcium-regulated photoprotein
      K22619 Aequorin; calcium-regulated photoprotein [EC:1.13.12.24]
    1.13.12.25 pyruvic oxime dioxygenase
      K29131 pod; pyruvic oxime dioxygenase [EC:1.13.12.25]
  1.13.99 Miscellaneous
    1.13.99.1 inositol oxygenase
      K00469 MIOX; inositol oxygenase [EC:1.13.99.1]
    1.13.99.3 tryptophan 2'-dioxygenase
1.14 Acting on paired donors, with incorporation or reduction of molecular oxygen
  1.14.11 With 2-oxoglutarate as one donor, and incorporation of one atom of oxygen into each donor
    1.14.11.1 gamma-butyrobetaine dioxygenase
      K00471 BBOX1; gamma-butyrobetaine dioxygenase [EC:1.14.11.1]
    1.14.11.2 procollagen-proline 4-dioxygenase
      K00472 P4HA; prolyl 4-hydroxylase [EC:1.14.11.2]
    1.14.11.3 pyrimidine-deoxynucleoside 2'-dioxygenase
    1.14.11.4 procollagen-lysine 5-dioxygenase
      K00473 PLOD1; procollagen-lysine,2-oxoglutarate 5-dioxygenase 1 [EC:1.14.11.4]
      K13645 PLOD2; procollagen-lysine,2-oxoglutarate 5-dioxygenase 2 [EC:1.14.11.4]
      K13646 PLOD3; lysyl hydroxylase/galactosyltransferase/glucosyltransferase [EC:1.14.11.4 2.4.1.50 2.4.1.66]
      K13647 PLODN; procollagen-lysine,2-oxoglutarate 5-dioxygenase, invertebrate [EC:1.14.11.4]
      K21236 L230; Mimivirus procollagen lysyl hydroxylase and glycosyltransferase [EC:1.14.11.4 2.4.1.-]
    1.14.11.6 thymine dioxygenase
      K22406 JBP1; thymine dioxygenase [EC:1.14.11.6]
      K22407 JBP2; thymine dioxygenase / DNA helicase [EC:1.14.11.6 5.6.2.-]
    1.14.11.7 procollagen-proline 3-dioxygenase
